A KEGG ortholog group

Reactions catalysed:
4-Amino-4-deoxychorismate <=> 4-Aminobenzoate + Pyruvate (R05553)

Pathways:
Folate biosynthesis (map00790)
Biosynthesis of cofactors (map01240)

Functional classification:
Enzymes > 4. Lyases > 4.1  Carbon-carbon lyases > 4.1.3  Oxo-acid-lyases > 4.1.3.38  aminodeoxychorismate lyase

Name of this ortholog: 4-amino-4-deoxychorismate lyase
KEGG ortholog K02619
Symbol: pabC
EC: 4.1.3.38

Genes in model organisms:
Saccharomyces cerevisiae (budding yeast): ABZ2
Escherichia coli K-12 MG1655: pabC
Bacillus subtilis subsp. subtilis 168: pabC
Schizosaccharomyces pombe (fission yeast): abz2
Mycobacterium tuberculosis H37Rv: pabC
Pseudomonas aeruginosa PAO1: pabC
Synechocystis sp. PCC 6803: slr0887

Cross-references:
COG: COG0115
GO: 0008696

References:
Green JM et al. Characterization and sequence of Escherichia coli pabC, the gene encoding aminodeoxychorismate lyase, a pyridoxal phosphate-containing enzyme. J Bacteriol 174:5317-23 (1992) PMID:1644759
Botet J et al. A chemogenomic screening of sulfanilamide-hypersensitive Saccharomyces cerevisiae mutants uncovers ABZ2, the gene encoding a fungal aminodeoxychorismate lyase. Eukaryot Cell 6:2102-11 (2007) doi:10.1128/EC.00266-07
